pseudouridine 5'-phosphatase
EC 3.1.3.96
Class: Hydrolases > Acting on ester bonds > Phosphoric-monoester hydrolases
Systematic name: pseudouridine 5'-phosphohydrolase
Also called: pseudouridine 5'-monophosphatase; 5'-PsiMPase; HDHD1

Reaction
  pseudouridine 5'-phosphate + H2O = pseudouridine + phosphate

Reactions in KEGG
  Pseudouridine 5'-phosphate + H2O <=> Pseudouridine + Orthophosphate (R11180)

Substrates
  pseudouridine 5'-phosphate; H2O

Products
  pseudouridine; phosphate

Comment
  Requires Mg2+ for activity.

Orthologs
  pseudouridine 5'-phosphatase (PUDP, HDHD1, K17623): human PUDP; budding yeast YKL033W-A

History
  EC 3.1.3.96 created 2014

References
  Preumont A et al. HDHD1, which is often deleted in X-linked ichthyosis, encodes a pseudouridine-5'-phosphatase. Biochem J 431:237-44 (2010) PMID:20722631
